LINC00330 (Homo sapiens): relations recorded in Comparative Toxicogenomics Database

LINC00330 is affected by aflatoxin B1 [PMID 30157460].